Betaine degradation, bacteria, betaine => pyruvate
KEGG module M00975
Class: Pathway modules > Amino acid metabolism > Serine and threonine metabolism

Reaction steps
(1) Betaine => N,N-Dimethylglycine. Betaine + NADH + H+ + Oxygen <=> N,N-Dimethylglycine + NAD+ + Formaldehyde + H2O (R13016, EC 1.14.13.251); catalysed by glycine betaine monooxygenase A (gbcA, bmoA, K00479), glycine betaine monooxygenase B (gbcB, bmoB, K21832).
(2) N,N-Dimethylglycine => Sarcosine. N,N-Dimethylglycine + Tetrahydrofolate + Oxygen <=> Sarcosine + 5,10-Methylenetetrahydrofolate + Hydrogen peroxide (R01564, EC 1.5.3.10); catalysed by dimethylglycine oxidase (dmg, K00309). Alternatively: N,N-Dimethylglycine + Tetrahydrofolate + Electron-transferring flavoprotein <=> Sarcosine + 5,10-Methylenetetrahydrofolate + Reduced electron-transferring flavoprotein (R01565, EC 1.5.8.4); catalysed by dimethylglycine dehydrogenase (DMGDH, K00315). Genes: human DMGDH. Alternatively: N,N-Dimethylglycine + 2 Oxidized ferredoxin + H2O <=> Sarcosine + Formaldehyde + 2 Reduced ferredoxin + 2 H+ (R13028, EC 1.5.7.3); catalysed by N,N-dimethylglycine/sarcosine dehydrogenase (dgcA, ddhC, K21833), N,N-dimethylglycine/sarcosine dehydrogenase ferredoxin subunit (dgcB, K21834), N,N-dimethylglycine/sarcosine catabolism electron transfer flavoprotein subunit alpha (etfA, K25960), N,N-dimethylglycine/sarcosine catabolism electron transfer flavoprotein subunit beta (etfB, K25961).
(3) Sarcosine => Glycine. Sarcosine + H2O + Oxygen <=> Glycine + Formaldehyde + Hydrogen peroxide (R00610, EC 1.5.3.1); catalysed by sarcosine oxidase (K00301), sarcosine oxidase, subunit alpha (soxA, K00302), sarcosine oxidase, subunit beta (soxB, K00303), sarcosine oxidase, subunit delta (soxD, K00304), sarcosine oxidase, subunit gamma (soxG, K00305). Alternatively: Sarcosine + Tetrahydrofolate + Oxygen <=> Glycine + 5,10-Methylenetetrahydrofolate + Hydrogen peroxide (R12967, EC 1.5.3.24); catalysed by sarcosine oxidase, subunit alpha (soxA, K00302), sarcosine oxidase, subunit beta (soxB, K00303), sarcosine oxidase, subunit delta (soxD, K00304), sarcosine oxidase, subunit gamma (soxG, K00305). Alternatively: Sarcosine + 2 Oxidized ferredoxin + H2O <=> Glycine + Formaldehyde + 2 Reduced ferredoxin + 2 H+ (R13029, EC 1.5.7.3); catalysed by N,N-dimethylglycine/sarcosine dehydrogenase (dgcA, ddhC, K21833), N,N-dimethylglycine/sarcosine dehydrogenase ferredoxin subunit (dgcB, K21834), N,N-dimethylglycine/sarcosine catabolism electron transfer flavoprotein subunit alpha (etfA, K25960), N,N-dimethylglycine/sarcosine catabolism electron transfer flavoprotein subunit beta (etfB, K25961).
(4) Glycine => L-Serine. 5,10-Methylenetetrahydrofolate + Glycine + H2O <=> Tetrahydrofolate + L-Serine (R00945, EC 2.1.2.1); catalysed by glycine hydroxymethyltransferase (glyA, SHMT, K00600). Genes: human SHMT1, SHMT2; budding yeast SHM1, SHM2; Arabidopsis SHM6, SHM7, EDA36, SHM4, SHM3, SHM1, SHM2; E. coli glyA.
(5) L-Serine => Pyruvate. L-Serine <=> Pyruvate + Ammonia (R00220, EC 4.3.1.17, 4.3.1.19); catalysed by L-serine dehydratase (sdaA, sdaB, K01752), threonine dehydratase (ilvA, tdcB, K01754). Genes: human SDS; budding yeast ILV1; Arabidopsis OMR1; E. coli sdaA, sdaB, tdcG, tdcB, ilvA.

Required orthologs, block by block
(1) complex of glycine betaine monooxygenase A (gbcA, bmoA, K00479) + glycine betaine monooxygenase B (gbcB, bmoB, K21832)
(2) [[dimethylglycine oxidase (dmg, K00309) or dimethylglycine dehydrogenase (DMGDH, K00315)], then [sarcosine oxidase (K00301) or [complex of sarcosine oxidase, subunit alpha (soxA, K00302) + sarcosine oxidase, subunit beta (soxB, K00303) + sarcosine oxidase, subunit delta (soxD, K00304) + sarcosine oxidase, subunit gamma (soxG, K00305)]]] or [complex of N,N-dimethylglycine/sarcosine dehydrogenase (dgcA, ddhC, K21833) + N,N-dimethylglycine/sarcosine dehydrogenase ferredoxin subunit (dgcB, K21834) + N,N-dimethylglycine/sarcosine catabolism electron transfer flavoprotein subunit alpha (etfA, K25960) + N,N-dimethylglycine/sarcosine catabolism electron transfer flavoprotein subunit beta (etfB, K25961)]
(3) glycine hydroxymethyltransferase (glyA, SHMT, K00600)
(4) L-serine dehydratase (sdaA, sdaB, K01752) or threonine dehydratase (ilvA, tdcB, K01754)

Logical definition
K00479+K21832 (((K00309,K00315) (K00301,(K00302+K00303+K00304+K00305))),(K21833+K21834+K25960+K25961)) K00600 (K01752,K01754)

Organisms with the complete set
719 genomes: Bacteria 719
Including Pluralibacter gergoviae, Jejuibacter calystegiae, Serratia sp. FGI94, Serratia rubidaea, Serratia sp. MYb239, Serratia rhizosphaerae

Pathways
Glycine, serine and threonine metabolism (map00260)
Metabolic pathways (map01100)

References
Yang T et al. Role of N,N-Dimethylglycine and Its Catabolism to Sarcosine in Chromohalobacter salexigens DSM 3043. Appl Environ Microbiol 86:e01186-20 (2020) doi:10.1128/AEM.01186-20
